Ovarian infertility
Organism: Homo sapiens. WikiPathways WP34.
Classified as: oocyte; infertility; granulosa cell; urogenital disease pathway

Ovarian bottleneck genes associated with infertility.
A valuable approach to the study of infertility is the comparison of mutations of individual human and mouse genes associated with infertility phenotypes. The individual gene pages in the OKdb (Ovarian Kaleidoscope Database: http://ovary.stanford.edu) contain information on associated fertility phenotypes sorted by ovarian and nonovarian defects and by subfertility or infertility. If one searches for null mutations (under mutation type) causing infertility (infertile - ovarian defect, under female fertility status) in mice (under species), 44 gene entries are found. The expression of these infertility genes in the oocyte and granulosa cells together with their cellular localization is presented in Ovarian Infertility gene map. The theca cell genes are not presented because most publications emphasize granulosa cell studies.

Proteins on this pathway have targeted assays available via the CPTAC Assay Portal

Interactions:
- AKT (AKT1) stimulates TSC2
- TSC2 binds TSC2:TSC1 complex
- TSC2:TSC1 complex stimulates MTOR
- MTOR stimulates S6K
- SMAD3 leads to (EGR1, ESR2, TF2D (TBP), CEBPB, NRIP1, VDR, NR5A1, PGR, NCOR1)
- GDF9 leads to GDF9
- INHA leads to INHA
- FMR1 is converted to FMR1 (catalysed by MTOR)
- FMR1 is converted to FMR1 (catalysed by TSC2)

Also drawn, without a connecting line: (ZP3, ZP2); (LHCGR, FSHR, PRLR); (MLH1, MSH5, FIGLA, ATM, DMC1); (CDK4, CDKN1B, CCND2); SYNE2; BMPR1B; CYP19A1; RAD51; DAZL; GJA4; PTGER2; SMPD1; CREB1

Genes and proteins (40): MLH1, ZP3, CDK4, LHCGR, EGR1, MSH5, CYP19A1, FSHR, GDF9, ESR2, TBP, FIGLA, DAZL, CEBPB, RAD51, SMPD1, BMPR1B, ATM, PRLR, CREB1, SMAD3, TSC2, S6K, GJA4, NRIP1, VDR, CDKN1B, SYNE2, MTOR, DMC1, INHA, CCND2, FMR1, ZP2, NR5A1, PGR, PTGER2, NCOR1, AKT1, TSC1

Diagram labels: Granulosa cell; Cytoplasm; Oocyte; Nucleus; Ooplasm
Literature for components:
- RAD51: PMID 34786213
- CREB1: PMID 32403258
- TSC2: PMID 34501340
- S6K: PMID 34501340
- MTOR: PMID 34501340
- FMR1: PMID 34501340
- AKT (AKT1): PMID 30992313
- TSC1: PMID 34501340
References:
- Rehnitz J et al. (2021) FMR1 and AKT/mTOR Signaling in Human Granulosa Cells: Functional Interaction and Impact on Ovarian Response DOI: 10.3390/jcm10173892. PMID 34501340
- Elzaiat M et al. (2019) High-throughput Exploration of the Network Dependent on AKT1 in Mouse Ovarian Granulosa Cells doi: 10.1074/mcp.RA119. PMID 30992313
- Lin PH et al. (2020) Combining Bioinformatics and Experiments to Identify CREB1 as a Key Regulator in Senescent Granulosa Cells DOI: 10.3390/diagnostics10050295. PMID 32403258
- Li D et al. (2021) lncRNA DDGC participates in premature ovarian insufficiency through regulating RAD51 and WT1 DOI: 10.1016/j.omtn.2021.10.015. PMID 34786213